# Selenide, water dikinase 2 (SEPHS2, UniProt Q99611)

Organism: Homo sapiens
EC: 2.7.9.3

## Reactions catalysed
Adenosine triphosphate + Hydrogen selenide + Water <=> Adenosine monophosphate + Phosphoroselenoic acid  + Phosphoric acid
Hydrogen selenide => Phosphoroselenoic acid 

## Function
Synthesizes selenophosphate from selenide and ATP.